Organism: Homo sapiens
Source: PhosphoSitePlus regulatory sites

Modified sites with a known effect (14):
- Y31 phosphorylation: FLSEETPySYPTGNH | function: activity, induced; protein degradation; molecular association, regulation; phosphorylation | process: cell cycle regulation; cell motility, altered; cytoskeletal reorganization; transcription, altered | protein binding: Src (induced); CRKL (induced) | note: Paxillin phosphorylation induces ERK activation.; essential for EGFR-mediated Erk1/2 activation and cell proliferation | PMID 15870699; 16491114; 17046825; 17574549; 18045996; 20628053; 7493940
- S32 phosphorylation: LSEETPYsYPTGNHT | function: molecular association, regulation | process: carcinogenesis, inhibited; cytoskeletal reorganization; cell motility, inhibited | protein binding: kindlin-2 (disrupted); GIT1 (disrupted); FAK (disrupted); Src (disrupted); Hic-5 (disrupted) | PMID 37846507
- S83 phosphorylation: FIHQQPQsSSPVYGS | domain Paxillin | process: cell cycle regulation; carcinogenesis, altered; transcription, altered | note: regulates Erk1/2-induced cell proliferation and transcription | PMID 20628053
- S85 phosphorylation: HQQPQSSsPVYGSSA | domain Paxillin | function: molecular association, regulation; intracellular localization | process: cell motility, induced; cytoskeletal reorganization; cell adhesion, altered | protein binding: talin 1 (induced) | note: haptotactic cell migration induced, induced focal adhesion formation and formation of invasive protrusions | PMID 14970194; 22761432
- Y88 phosphorylation: PQSSSPVyGSSAKTS | domain Paxillin | function: phosphorylation | process: cell motility, altered; signaling pathway regulation; cell growth, altered | note: Y88A mutation  decreases PDGF-AA-induced phosphorylation of Akt T308 and Y473, p130CAS Y165 and SHP2 Y542 | PMID 20133777
- Y118 phosphorylation: VGEEEHVySFPNKQK | domain Paxillin | function: activity, induced; protein degradation; molecular association, regulation; intracellular localization; phosphorylation | process: cell cycle regulation; apoptosis, altered; cell motility, induced; cell motility, altered; cytoskeletal reorganization; transcription, altered | protein binding: Src (induced); CRKL (induced) | note: induces phosphorylation of IKB; essential for EGFR-mediated Erk1/2 activation and cell proliferation | PMID 15870699; 16491114; 17046825; 17574549; 18045996; 18794113; 20628053; 21898535; 7493940
- S119 phosphorylation: GEEEHVYsFPNKQKS | domain Paxillin | function: molecular association, regulation | process: carcinogenesis, inhibited; cytoskeletal reorganization; cell motility, inhibited | protein binding: kindlin-2 (disrupted); GIT1 (disrupted); FAK (disrupted); Src (disrupted); Hic-5 (disrupted) | PMID 37846507
- S126 phosphorylation: SFPNKQKsAEPSPTV | domain Paxillin | process: cell cycle regulation; carcinogenesis, altered; transcription, altered | note: regulates Erk1/2-induced cell proliferation and transcription | PMID 20628053
- S130 phosphorylation: KQKSAEPsPTVMSTS | domain Paxillin | process: cell motility, induced; cytoskeletal reorganization | note: HGF mediated  disassembly of focal adhesions and cell migration | PMID 23549785
- S178 phosphorylation: PPLPGALsPLYGVPE | domain Paxillin | function: protein stabilization; intracellular localization | process: cytoskeletal reorganization; cell adhesion, altered | note: in response to E4orf4;  Phosphorylated S178 recruits, retains, and stabilizes paxillin to focal adhesions. | PMID 18818208
- S244 phosphorylation: VNQGEMSsPQRVTST | domain Paxillin | function: molecular association, regulation | process: cell differentiation, induced; cytoskeletal reorganization | protein binding: FAK (induced) | note: myelination | PMID 18042622
- S258 phosphorylation: TQQQTRIsASSATRE | function: molecular association, regulation | protein binding: TACE (disrupted) | note: Inhibits lipid raft transfer | PMID 23317503
- S272 phosphorylation: ELDELMAsLSDFKFM | function: molecular association, regulation; intracellular localization | process: cell motility, altered; cytoskeletal reorganization; cell adhesion, altered | protein binding: GIT1 (induced); GIT1 (disrupted); ARHGEF6 (induced) | note: critical for OxPAPC-induced pulmonary endothelial barrier protection; mediates focal-adhesion disassembly | PMID 16717130; 18664639; 18676874; 18986306; 20406887
- S274 phosphorylation: DELMASLsDFKIQGL | function: molecular association, regulation | protein binding: TACE (induced) | note: induce lipid raft transfer | PMID 23317503

Protein: PXN (paxillin)
Protein type: Adaptor/scaffold; Cell adhesion; Cytoskeletal; Motility/polarity/chemotaxis
UniProt: P49023
